MNXR104128: reaction in the MetaNetX namespace

Reaction: 4 CMP + S4lndl4n4m2masn = 4 CMP-N-acetyl-beta-neuraminate + Lndl4n4m2masn
Not balanced or not checked.

The same reaction in each source database:
- BiGG S23TN12g: 4 H+ + 4 CMP C9H12N3O8P + S4lndl4n4m2masn[g] = 4 CMP-N-acetylneuraminate + Lndl4n4m2masn[g]
